Common biological pathways activated in OVCA cells in response to chemotherapeutic agents
In vitro analysis of ovarian cancer response to cisplatin, carboplatin, and paclitaxel identifies common pathways that are also associated with overall patient survival. E Bicaku, et al. Br J Cancer. 2012 Jun 5;106(12):1967-1975. PMC3388569, F3

Common biological pathways activated in OVCA cells in response to chemotherapeutic agents. Three biological pathways are commonly activated in an OVCA cell line panel in multiple comparisons of chemotherapeutic agent response. (A) ‘Apoptosis and Survival/BAD phosphorylation' pathway. (B) ‘Cell Cycle/Role of APC in Cell Cycle Regulation' pathway. (C) ‘Transcription/CREB' pathway.

Text mining of the figure suggests these Homo sapiens genes: APC, OPTN, SET, BAD, HRAS, SHE, RET, MAK
Text mining of the figure suggests these Mus musculus genes: Coc, Apc, Optn, Das, Set, Bad, Hras, Ng, She, Ret, Mak
